CDP-diacylglycerol biosynthesis in Ectopseudomonas mendocina (strain ymp) (Pseudomonas mendocina)

Class: Phospholipid metabolism

Sub-pathway: CDP-diacylglycerol from sn-glycerol 3-phosphate
Step 1 of 3: Glycerol-3-phosphate acyltransferase, gene plsB (Pmen_3091), UniProt A4XWX9, EC 2.3.1.15
  sn-glycerol 3-phosphate + an acyl-CoA = a 1-acyl-sn-glycero-3-phosphate + CoA [RHEA:15325]
  Location: Cell inner membrane; Peripheral membrane protein; Cytoplasmic side
  Evidence for the pathway: by sequence model
